Pathway figure: MANNOSE METABOLISM: MORE THAN MEETS THE EYE
Paper: MANNOSE METABOLISM: MORE THAN MEETS THE EYE. Vandana Sharma, et al. Biochem Biophys Res Commun. ;453(2):220-228. PMC4252654, F1
Text mining of the figure suggests these Homo sapiens genes: MPI, PMM2, GMPPA, GMPPB, DPM1, DPM2, DPM3, MPDU1

Caption: Mannose Metabolic pathway: Man, Mannose; Glc, Glucose; HK, Hexokinase; MPI, phosphomannose isomerase; PMM2, phosphomannomutase; GMPP(A/B), GDP-mannose pyro-phosphorylase (A/B); PGI, phosphoglucose isomerase; KPS, KDN-9-phosphate synthase; Man-6-P, mannose-6-phosphate; Fru-6-P, fructose-6-phosphate,Glc-6-P, glucose-6-phosphate; GDP-Man, GDP-mannose; Dol-P-Man, dolichol phosphate mannose; DPM, Dol-P-Man synthase.
